ydgGH
Bacillus subtilis 168, DBTBS 4.1

Genes
Genes Synonyms Direction Genome position Function COG ID
ydgG
+ 608933..609391 COG1846K
ydgH
+ 609388..612045 COG2409R

Operon evidence: Genome analysis; upstream and doenstream genes are on the opposite strand
Reference: Au N, et al. (2005)

Promoters

Binding factor Regulation Location Absolute position Binding seq.(cis-element) Experimental evidence
LexA Negative ND 608801..608824 ATACACGAACATGAGTTCTTATGT Au N, et al. (2005): GS

Terminator

Terminator sequence Absolute position Position from stop codon Free energy [kcal/mol] Downstream of
CGAGAGAAGAGTGATGAATGGTCATCACTCTTTTTTCATGACTAA
        >>>>>>>>>    <<<<<<<<<
612055..612076
10..31
-15.3
ydgH
